Reaction: 1,2-Diacyl-sn-glycerol(18:1(9Z)/20:5(5Z,8Z,11Z,14Z,17Z)) + (4Z,7Z,10Z,13Z,16Z,19Z)-docosahexaenoate = Triacylglycerol (18:1(9Z)/20:5(5Z,8Z,11Z,14Z,17Z)/22:6(4Z,7Z,10Z,13Z,16Z,19Z)) + H2O
Not balanced or not checked.

The same reaction in each source database:
- BiGG: H+ + Cervonic acid, C22:6 n-3 + 1,2-Diacyl-sn-glycerol(18:1(9Z)/20:5(5Z,8Z,11Z,14Z,17Z)) = H2O H2O + Triacylglycerol (18:1(9Z)/20:5(5Z,8Z,11Z,14Z,17Z)/22:6(4Z,7Z,10Z,13Z,16Z,19Z))

Names: Triacylglycerol acylhydrolase (18:1(9Z)/20:5(5Z,8Z,11Z,14Z,17Z)/22:6(4Z,7Z,10Z,13Z,16Z,19Z))

Source identifiers: BiGG TAGAH_OLE_EPA_DHA_c
MetaNetX MNXR162865
